Automatic matches of the figure's words to Homo sapiens gene names (unchecked): AK3, SMAD5, SMAD2, RHOA, NFATC1, RUNX2, CTNNB1

Caption: [selected findings of recent studies with relevance to Tgf-β superfamily signaling in endocardial EMT have been summarized]. Bmp2 (and possibly also other Bmps) secreted from the AVC myocardium binds to the Bmp and activin type II receptors, which in turn activate type I receptors Alk3 and Alk2 (; ; ; ; ; ; ). Similarly, other Tgf-β superfamily ligands secreted from the myocardium bind to type II receptors, which consecutively leads to activation of Alk5 that is required for endocardial EMT both in the chick () and in the mouse (present study). While a recent study showed that Tgf-β type II receptor (TgfβRII) does not play any non-redundant roles in endocardial transformation in vivo (), the Tgf-β type III receptor was recently shown to play an important role in enhancing binding of Bmp2 to its receptors (). Whether this signaling (red hatched arrow) is dependent on Alk5 activity remains to be seen. Alk2- and Alk3 signaling mediated via Bmp Smads, particularly Smad1, leads to the increased expression of several target genes. Some of these events are likely pathway specific (). Moreover, it has been suggested that activation of Tgf-β Smads in endocardial cells is dependent on Alk2 (blue hatched arrow), but not on Alk3 activity(; ). In a parallel canonical Tgf-β pathway, activated Alk5 signaling via Tgf-β Smads leads to activation of several known target genes (). Simultaneously, phosphorylation of Par6c with the type II receptor-Alk5 complex leads to a rapid degradation of RhoA, which is necessary for dissolution of tight junctions during EMT (; ).
Paper: Signaling via the Tgf-β type I receptor Alk5 in heart development. Somyoth Sridurongrit, et al. Dev Biol. ;322(1):208-218. PMC2677203, F7
Pathway figure: Signaling via the TgfB type I receptor Alk5 in heart development
